MNXR103136: Phenylpropanoate exchange

Reaction: 3-phenylpropanoate (MNXM1403) [side 1] = 3-phenylpropanoate (MNXM1403) [side 2]
Mass and charge balanced. Transport between compartments.
Compounds:
- 3-phenylpropanoate (MNXM1403; chebi:51057), C9H9O2, charge -1, SMILES O=C([O-])CCC1=CC=CC=C1

The same reaction in each source database:
- BiGG EX_pppn_e (Phenylpropanoate exchange): Phenylpropanoate [model boundary] = Phenylpropanoate [extracellular]
- BiGG PPPNtex (3-phenylpropionate transport via diffusion (extracellular to periplasm)): Phenylpropanoate [periplasm] = Phenylpropanoate [extracellular]
- MetaCyc TRANS-RXN0-282: 3-phenylpropanoate [outside] => 3-phenylpropanoate [inside]
- Rhea 29747: 3-phenylpropanoate(in) = 3-phenylpropanoate(out)
- ModelSEED rxn09183 (3-phenylpropionate transport via diffusion (extracellular to periplasm); 3-phenylpropionate transport via diffusion; PPPNtex; TRANS-RXN0-282.cp): Phenylpropanoate [inside] = Phenylpropanoate [outside]
- ModelSEED rxn29149 (TRANS-RXN0-282.cp; 3-phenylpropionate transport via diffusion): Phenylpropanoate [outside] = Phenylpropanoate [inside]
- VMH PPPNtex: Phenylpropanoate [extracellular] => Phenylpropanoate [periplasm]
